Text mining of the figure suggests these Homo sapiens genes: SQOR, RPS20, SAT1, KLK3, SH2B2, SOX3, PAEP, PREP, PTPN22, SOD1, SOD2, SOD3, PDP1, DLAT, DLD, PDHA1, PDHA2, PDHB, PDHX, POR, VDAC2, PLA2G15, ACSS2, ACCS, F11, PTCRA, TNK2, GNPTAB, MDH2, VDAC1, RTCA, FURIN, ATP8A2, FGF17, DNAH8, SARDH, SDHB, SORD, SDS

Caption: Metabolic map of Sulfurimonas species from Kebrit Deep BSI. Overview of the metabolism inferred from the genome of Candidatus Sulfurimonas kebritensis sp. nov. (Kbt_01). The model showcases the presence of genes involved in carbon, sulfur, nitrogen, and iron regulation pathways, hydrogenases, cytochromes, oxygen detoxification mechanisms, transport or biosynthesis of compatible solutes, and motility. Abbreviations of genes are stated in the main text. Created with BioRender.com
Paper: Metabolic redundancy and specialisation of novel sulfide-oxidizing Sulfurimonas and Sulfurovum along the brine-seawater interface of the Kebrit Deep. Rayyan Alamoudi, et al. Environ Microbiome. 2025;20(NA). PMC11800652, F4
Pathway figure: Metabolic map of Sulfurimonas species from Kebrit Deep BSI
